OptFlux repository model iAC560: *Propanoate Metabolism
Organism: Leishmania major strain Friedlin
6 reactions and 6 genes.

1. Acyl-CoA dehydrogenase (2-Methylbutanoyl - trans-2-methylbut), EC 1.3.99.3
   2 Methylbutanoyl CoA + FAD <-> trans 2 Methylbut 2 enoyl CoA + FADH2  (mitochondria)
   Genes: LmjF06.0880 or LmjF28.2510

2. propionyl-CoA dehydrogenase, EC 1.3.99.3
   Acrylyl coa + FADH2 <-> FAD + Propanoyl CoA  (mitochondria)
   Genes: LmjF28.2510 or LmjF06.0880

3. Propionyl-CoA carboxylase, EC 6.4.1.3
   ATP + Bicarbonate + Propanoyl CoA -> ADP + H + S Methylmalonyl CoA + Phosphate  (mitochondria)
   Genes: LmjF01.0050 and LmjF28.0490

4. Acyl-CoA dehydrogenase (Methacryl-Isobutyr), EC 1.3.99.3
   FAD + Isobutyryl CoA <-> 2 Methylprop 2 enoyl CoA + FADH2  (mitochondria)
   Genes: LmjF28.2510 or LmjF06.0880

5. Malonyl-CoA decarboxylase, EC 4.1.1.9
   H + Malonyl CoA -> Acetyl CoA + CO2  (mitochondria)
   Genes: LmjF07.0730

6. methylmalonyl-CoA mutase, EC 5.4.99.2
   R Methylmalonyl CoA -> Succinyl CoA  (mitochondria)
   Genes: LmjF27.0300

Genes: LmjF06.0880, LmjF28.2510, LmjF07.0730, LmjF27.0300, LmjF01.0050, LmjF28.0490